Regulatory pathways implicated in the stimulation of CYP4F2 gene expression by AICAR, A-769662, genistein, and resveratrol
Genistein, Resveratrol, and 5-Aminoimidazole-4-carboxamide-1-β-d-ribofuranoside Induce Cytochrome P450 4F2 Expression through an AMP-Activated Protein Kinase-Dependent Pathway. Mei-Hui Hsu, et al. J Pharmacol Exp Ther. 2011 Apr;337(1):125-136. PMC3063743, F11

Regulatory pathways implicated in the stimulation of CYP4F2 gene expression by AICAR, A-769662, genistein, and resveratrol. AMPK plays an important role in regulating fatty acid oxidation, is activated when cellular AMP/ATP ratios are high, and subsequently modulates metabolic processes to increase ATP production (). AMPK is a heterotrimeric enzyme consisting of a catalytic subunit α and two regulatory subunits β and γ. Activation of AMPK requires phosphorylation of Thr-172 on the α-subunit by upstream kinases such as LKB1 or Ca2+/CaMKK. AMP binding to the γ-subunit allosterically increases Thr-172 phosphorylation, thereby significantly increasing kinase activity. Upon activation, AMPK phosphorylates key enzymes in fatty acid, sterol and glycogen synthesis such as ACC to decrease ATP utilization. The expression of CYP4F2 is increased at 24 h after treatment with three distinct AMPK activators, namely genistein, resveratrol, and AICAR. These effects are inhibited by compound C, an AMPK inhibitor, and by siRNAs targeting the mRNAs encoding the alternative α-subunits 1 and 2. A-769662 is a direct activator of AMPK that binds to the β-subunit. In contrast, AICAR acts indirectly after its conversion by adenosine kinase to ZMP, an AMP analog. 5-Iodotubercidin, an adenosine kinase inhibitor, blocks the increased CYP4F2 expression by AICAR (). Reservatrol has been demonstrated to activate AMPK indirectly by stimulation of the NAD+-activated deacetylase SIRT1, which in turn activates the AMPK upstream kinase LKB1. Splitomicin, a SIRT1 inhibitor, only partially blocked activation of CYP4F2 expression by resveratrol. CaMKK is also an AMPK upstream kinase. STO-609, a CaMKK inhibitor, reduced the level of expression of CYP4F2 elicited by genistein.

Candidate Homo sapiens genes, from OCR of the figure and alias matching: STK11, ATIC, ACACA, BMS1, ACACB, CYP4F2, APRT, MFAP1
